PHF8
Organism: Homo sapiens
Identifier: Q9UPP1
Protein name: Histone lysine demethylase PHF8

Regulation collected from pathway and interaction resources:
- CDK1 (Cyclin-dependent kinase 1) acts on PHF8 [HPRD, PhosphoSite, dbPTM, iPTMnet, phosphoELM; PMID 20622854, 23518351, 15302935, 19413330, 19690332]
- ANAPC1+ANAPC10+ANAPC11+ANAPC13+ANAPC2+ANAPC4+ANAPC5+ANAPC7+CDC16+CDC23+CDC26+CDC27 complex inhibits PHF8 [SIGNOR; PMID 23979597]
- CDC20 (Cell division cycle protein 20 homolog) inhibits PHF8 [SIGNOR; PMID 23979597]
- CDK2 (Cyclin-dependent kinase 2) acts on PHF8 [PhosphoSite; PMID 25548279]
- CSNK2A1 (Casein kinase II subunit alpha) activates PHF8 [PhosphoSite, SIGNOR; PMID 33010150]
- MAPK1 (Mitogen-activated protein kinase 1) inhibits PHF8 [SIGNOR; PMID 28100697]
- Signalling regulators without a cited paper, each acts on PHF8: CHEK1 [PhosphoSite, iPTMnet]
- hsa-miR-22-3p targets the mRNA of PHF8 [miRTarBase; PMID 33111613]
- Phosphorylation at Ser69 by CDK1 [PhosphoSite, dbPTM; PMID 20622854]
- Phosphorylation at Ser120 by CDK1 [HPRD, PhosphoSite, dbPTM, phosphoELM; PMID 15302935, 19413330, 19690332, 20622854]
- Phosphorylation at Ser854 by CSNK2A1 [PhosphoSite, SIGNOR; PMID 33010150]
- Phosphorylation at Ser880 by CDK2 [PhosphoSite]
- Phosphorylation at Ser904 by CHEK1 [PhosphoSite]
- Binding partners, no direction known: ZNF711 [HINT, IntAct, Lit-BM-17; PMID 20346720, 34356104]

Intercellular roles and location: intracellular, receptor